Causal activity model. Organism: Schizosaccharomyces pombe, Schizosaccharomyces pombe 972h-.

1. ATP:3'-cytidine-cytidine-tRNA adenylyltransferase activity, enabled by cca2 [biological aspect of ancestor, direct assay: GO_REF:0000033, PMID 30528393]
   occurs in: mitochondrial matrix [GO_REF:0000111]
   part of: mitochondrial tRNA 3'-end processing [GO_REF:0000033, PMID 30528393]
   provides input for step 2 (hrs1 histidine-tRNA ligase activity) [biological aspect of ancestor, direct assay: GO_REF:0000033, PMID 30528393]
2. histidine-tRNA ligase activity, enabled by hrs1 [biological aspect of ancestor: GO_REF:0000033]
   input: L-histidine zwitterion (located in mitochondrial matrix) [GO_REF:0000033]; SPMITTRNAHIS.01
   occurs in: mitochondrial matrix [GO_REF:0000111]
   part of: tRNA aminoacylation for protein translation [GO_REF:0000033]
   provides input for step 3 (tuf1 protein-macromolecule adaptor activity) [biological aspect of ancestor: GO_REF:0000033]
3. protein-macromolecule adaptor activity, enabled by tuf1 [author statement supported by traceable reference: PMID 28132884]
   input: alpha-aminoacyl-tRNA; mitochondrial small ribosomal subunit
   occurs in: mitochondrial matrix [GO_REF:0000024]
   part of: mitochondrial translational elongation [GO_REF:0000033, PMID 15695360]

Gene products: SPMITTRNAHIS.01, cca2, hrs1, tuf1

Model: mitochondrial tRNA modification (GO:0070900 ) histidine